EC 3.2.1.4: cellulase (BRENDA) (part 48 of 49)
Reaction: endohydrolysis of (1->4)-beta-D-glucosidic linkages in cellulose, lichenin and cereal beta-D-glucans

Names used (continued):
- EG1; Volvariella volvacea, Trichoderma reesei, Thermoascus aurantiacus, Thermotoga maritima, Trichoderma longibrachiatum, Nilaparvata lugens [Wu 2007, Du 2010, Jain 2015a, Chong 2014b, Ji 2017, Li 2018c]
- EG12; Stachybotrys chartarum [You 2016]
- EG2; Talaromyces verruculosus [Merzlov 2015]
- EG25; Chrysosporium lucknowense [Bukhtojarov 2004a]
- EG271; Ampullaria crossean [Su 2017]
- EG28; Chrysosporium lucknowense [Bukhtojarov 2004a]
- EG35; Fomitopsis palustris [Yoon 2007]
- EG44 (EG44 and RG51 are different forms of one enzyme. EG44 seems to be the catalytic module of an intact EG51 without a cellulose-binding module); Chrysosporium lucknowense [Bukhtojarov 2004a]
- EG47; Chrysosporium lucknowense, Fomitopsis palustris [Bukhtojarov 2004b, Yoon 2007]
- EG51 (EG44 and RG51 are different forms of one enzyme. EG44 seems to be the catalytic module of an intact EG51 without a cellulose-binding module); Chrysosporium lucknowense [Bukhtojarov 2004b]
- Eg5a; Phanerodontia chrysosporium [Huy 2016a, Huy 2016b]
- EG60; Chrysosporium lucknowense [Bukhtojarov 2004b]
- EGase; Solanum lycopersicum [Karczmarek 2008]
- EGase II; Batocera horsfieldi [Xia 2013]
- egGH45 (gene name, contains a catalytic domain of family 45 endoglucanases); Phialophora sp. CGMCC 3328 [Zhao 2012]
- EGII; Trichoderma atroviride [Huang 2017]
- EGII/Cel5A; Thermoascus aurantiacus [Szijarto 2011]
- EGIV; Trichoderma reesei [Liu 2006b]
- EGL; Thermothelomyces thermophilus [Phadtare 2017]
- EGL 1; Streptomyces sp. [Park 2001]
- Egl-257; Niallia circulans [Hakamada 2002]
- Egl1; Trichoderma longibrachiatum, Trichoderma reesei, Penicillium crustosum [McCleary 2014, Bayram Akcapinar 2015, Mangan 2016, Xiong 2017]
- Egl499; Bacillus subtilis [Wang 2009a]
- Egl5a; Rasamsonia emersonii [Wang 2014, Zheng 2018]
- EglA; Pyrococcus furiosus, Aspergillus niger [Bauer 1999, Bragatto 2012, Rawat 2015, Mangan 2016]
- eglB (gene name, UniProt); Aspergillus niger [Zheng 2018]
- EglC; Citrobacter farmeri [Bai 2016]
- EGLII; Talaromyces verruculosus [Bashirova 2019]
- EglS; Bacillus subtilis [Chang 2016, Kim 2018]
- EGPf; Pyrococcus furiosus [Kataoka 2012, Kim 2012, Kataoka 2014a, Kataoka 2014b, Kishishita 2015]
- EGPh; Pyrococcus horikoshii [Kang 2007a, Kim 2008a, Yang 2012, Nakahira 2013, Kim 2010a]
- EgV; Ruminococcus albus, Phanerodontia chrysosporium [Ohara 2000, Godoy 2018]
- endo-1,4-B-glucanase (UniProt); Saccharolobus shibatae [Boyce 2018]
- endo-1,4-beta-D-glucanase; Beltraniella portoricensis, Aspergillus niger, Amphobotrys ricini [Baba 2005, Bose 2011, Silva 2018]
- endo-1,4-beta-glucanase; Thermobifida fusca, Populus tremula x Populus tremuloides, Mesocentrotus nudus, Pyrococcus furiosus, Saccharolobus shibatae [Rudsander 2008, Deng 2010, Okumura 2010, Bragatto 2012, Boyce 2018]
- endo-1,4-beta-glucanase 1; Cherax destructor [Allardyce 2008]
- endo-1,4-beta-glucanase 2; Cherax destructor [Allardyce 2008]
- endo-beta-1,3-1,4-glucanase; Bispora sp. MEY-1 [Luo 2010]
- endo-beta-1,4-glucanase; Bacillus subtilis, Gecarcoidea natalis, Solanum lycopersicum, Reticulitermes speratus, Sclerotinia sclerotiorum, Streptomyces sp. G12, uncultured archaeon, uncultured bacterium [Lin 2009, Wang 2009a, Allardyce 2008, Karczmarek 2008, Ni 2010, Shimada 2010, Yang 2010, Chahed 2014, Cecchini 2018, Suleiman 2019, Zhao 2018]
- endo-beta-1,4-glucanase 1; Cherax destructor [Allardyce 2008]
- endo-beta-1,4-glucanase 2; Cherax destructor [Allardyce 2008]
- endo-beta-1,4-glucanase CMCax; Komagataeibacter xylinus [Yasutake 2006]
- endo-beta-1,4-glucanase EG27; Ampullaria crossean [Li 2005]
- endo-beta-1,4-glucanase EG45; Ampullaria crossean [Li 2005]
- endo-beta-D-1,4-glucanohydrolase; Sclerotinia sclerotiorum [Chahed 2014]
- endo-beta-glucanase; Bacillus sp. SR22, Saccharolobus shibatae, uncultured bacterium [Dos Santos 2018, Boyce 2018, Schroeder 2018]
- endo-glucanase; Bacillus sp. (in: Bacteria), Aspergillus tubingensis [Saleem 2008, Prajapati 2018]
- ENDO1; Sclerotinia sclerotiorum [Chahed 2014]
- ENDO2; Sclerotinia sclerotiorum [Chahed 2014, Chahed 2018]
- endocellulase; Thermobifida fusca, Bacillus subtilis, Pyrococcus horikoshii [Li 2008a, Li 2008b, Kim 2011a]
- endocellulases I; Rasamsonia emersonii [Moloney 1985]
- endocellulases II; Rasamsonia emersonii [Moloney 1985]
- endocellulases III; Rasamsonia emersonii [Moloney 1985]
- endocellulases IV; Rasamsonia emersonii [Moloney 1985]
- endogenous beta-1,4-endoglucanase; Teleogryllus emma [Kim 2008b]
- endogenous cellulase; Corbicula japonica [Sakamoto 2008]
- endoglucanase; Pyrococcus horikoshii, Fervidobacterium nodosum Rt17-B1, Aspergillus oryzae, Staphylotrichum coccosporum, Trichoderma reesei, Thermobifida fusca, Populus tremula x Populus tremuloides, Pseudomonas putida, Bursaphelenchus xylophilus, Coptotermes formosanus, Melanocarpus albomyces, Bacillus sp. (in: Bacteria), Brevibacillus sp., Fomitopsis palustris, uncultured archaeon, Bacillus licheniformis, Cellulomonas fimi, Amphobotrys ricini, Geobacillus thermodenitrificans, Acetivibrio thermocellus, Gloeophyllum trabeum, Thermothelomyces thermophilus, uncultured bacterium, Aspergillus glaucus, Pseudoalteromonas sp. DY3, Talaromyces verruculosus, Bacillus sp. SR22, Saccharolobus shibatae, Thermochaetoides thermophila, Fervidobacterium nodosum, Thermobia domestica, Ctenolepisma longicaudatum [Kim 2008a, Zheng 2009, Javed 2008, Koga 2008, Alriksson 2009, Rudsander 2008, Hilterhaus 2008, Shibuya 2008, Gray 2009, Zhang 2009, Szijarto 2008, Saleem 2008, Rahman 2009a, Deng 2010, Liang 2009, Cha 2018, Suleiman 2019, de Araujo 2019, Saxena 2018, Zanchetta 2018, Silva 2018, Daas 2018, Jeng 2019, Berto 2019, Khalili Ghadikolaei 2018]
- endoglucanase; further papers [Li 2018a, Basit 2018, Bashirova 2019, Dos Santos 2018, Boyce 2018, Li 2018b, Mohammad 2019, Pothula 2019]
- endoglucanase 1; Volvariella volvacea, Trichoderma reesei [Wu 2007, Du 2010, Li 2018c]
- endoglucanase 35; Fomitopsis palustris [Yoon 2007]
- endoglucanase 47; Fomitopsis palustris [Yoon 2007]
- endoglucanase CBP105; Cellulomonas flavigena [Mejia-Castillo 2008]
- endoglucanase Cel 12A; Trichoderma reesei [Gruno 2004]
- endoglucanase Cel 5A; Trichoderma reesei [Gruno 2004]
- endoglucanase Cel 7B; Trichoderma reesei [Gruno 2004]
- endoglucanase Cel5A; [Eubacterium] cellulosolvens [Yoda 2005]
- endoglucanase Cel6A; Thermobifida fusca [Larsson 2005]
- endoglucanase EG-I; Trichoderma reesei [Bayram Akcapinar 2015]
- endoglucanase EG25; Chrysosporium lucknowense [Bukhtojarov 2004a]
- endoglucanase EG28; Chrysosporium lucknowense [Bukhtojarov 2004a]
- endoglucanase EG44 (endoglucanase EG44 and endoglucanase EG51 are different forms of one enzyme. EG44 seems to be the catalytic module of an intact EG51 without a cellulose-binding module); Chrysosporium lucknowense [Bukhtojarov 2004a]
- endoglucanase EG47; Chrysosporium lucknowense [Bukhtojarov 2004b]
- endoglucanase EG51 (endoglucanase EG44 and endoglucanase EG51 are different forms of one enzyme. EG44 seems to be the catalytic module of an intact EG51 without a cellulose-binding module); Chrysosporium lucknowense [Bukhtojarov 2004b]
- endoglucanase EG60; Chrysosporium lucknowense [Bukhtojarov 2004b]
- endoglucanase H; Clostridium cellulovorans [Arai 2006]
- endoglucanase II; Trichoderma reesei [Qin 2008]
- endoglucanase IIa; Talaromyces verruculosus [Dotsenko 2016]
- endoglucanase IV; Trichoderma reesei [Liu 2006b]
- endoglucanase L; Clostridium cellulovorans [Arai 2006]
- endoglucanase M; Clostridium cellulovorans [Arai 2006]
- endoglucanase V; Ruminococcus albus [Ohara 2000]
- endoglucanase Y; Clostridium cellulovorans [Arai 2006]
- endolytic cellulase; Mesocentrotus nudus [Okumura 2010]
- EngA; Bacillus amyloliquefaciens [McCleary 2014, Mangan 2016]
- EngH; Clostridium cellulovorans [Arai 2006]
- EngL; Clostridium cellulovorans [Arai 2006]
- EngM; Clostridium cellulovorans [Arai 2006]
- engXCA; Xanthomonas campestris pv. campestris [Rosseto 2016]
- EngY; Clostridium cellulovorans [Arai 2006]
- EngZ; Clostridium cellulovorans [Kim 2016b]
- family 7 cellobiohydrolase; Trichoderma reesei [Beckham 2010]
- FnCel5A; Fervidobacterium nodosum Rt17-B1, Fervidobacterium nodosum [Zheng 2009, Mohammad 2019]
- FpCel45; Fomitopsis palustris [Cha 2018]
- Fpcel45a; Fomitopsis palustris [Cha 2018]
- GE40; Geobacillus thermodenitrificans [Daas 2018]
- GE40 endoglucanase; Geobacillus thermodenitrificans [Daas 2018]
- GH12 endo-1,4-beta-glucanase; Thermotoga petrophila [Ul Haq 2015]
- GH124 endoglucanase; Acetivibrio thermocellus [Urresti 2018]

References:
[Park 2001] Park, C.s.; Kawaguchi, T.; Sumitani, J.i.; Arai, M. Purification and characterization of cellulases (CBH I and EGL 1) produced by thermophilic microorganism Streptomyces sp. M23 (2001), Appl. Biol. Sci., 7, 27-35.
[Hakamada 2002] Hakamada, Y.; Endo, K.; Takizawa, S.; Kobayashi, T.; Shirai, T.; Yamane, T.; Ito, S. Enzymatic properties, crystallization, and deduced amino acid sequence of an alkaline endoglucanase from Bacillus circulans (2002), Biochim. Biophys. Acta, 1570, 174-180.
[Ohara 2000] Ohara, H.; Noguchi, J.; Karita, S.; Kimura, T.; Sakka, K.; Ohmiya, K. Sequence of egV and properties of EgV, a Ruminococcus albus endoglucanase containing a dockerin domain (2000), Biosci. Biotechnol. Biochem., 64, 80-88.
[Li 2005] Li, Y.H.; Guo, R.; Yin, Q.Y.; Ding, M.; Zhang, S.L.; Xu, G.J.; Zhao, F.K. Purification and characterization of two endo-beta-1,4-glucanases from mollusca, Ampullaria crossean (2005), Acta Biochim. Biophys. Sin., 37, 702-708.
[Yoda 2005] Yoda, K.; Toyoda, A.; Mukoyama, Y.; Nakamura, Y.; Minato, H. Cloning, sequencing, and expression of a Eubacterium cellulosolvens 5 gene encoding an endoglucanase (Cel5A) with novel carbohydrate-binding modules, and properties of Cel5A (2005), Appl. Environ. Microbiol., 71, 5787-5793.
[Larsson 2005] Larsson, A.M.; Bergfors, T.; Dultz, E.; Irwin, D.C.; Roos, A.; Driguez, H.; Wilson, D.B.; Jones, T.A. Crystal structure of Thermobifida fusca endoglucanase Cel6A in complex with substrate and inhibitor: the role of tyrosine Y73 in substrate ring distortion (2005), Biochemistry, 44, 12915-12922.
[Bukhtojarov 2004a] Bukhtojarov, F.E.; Ustinov, B.B.; Salanovich, T.N.; Antonov, A.I.; Gusakov, A.V.; Okunev, O.N.; Sinitsyn, A.P. Cellulase complex of the fungus Chrysosporium lucknowense: isolation and characterization of endoglucanases and cellobiohydrolases (2004), Biochemistry, 69, 542-551.
[Bukhtojarov 2004b] Bukhtojarov, F.E.; Ustinov, B.B.; Salanovich, T.N.; Antonov, A.I.; Gusakov, A.V.; Okunev, O.N.; Sinitsyn, A.P. Cellulase complex of the fungus Chrysosporium lucknowense: isolation and characterization of endoglucanases and cellobiohydrolases (2004), Biokhimiya, 69, 542-551.
[Baba 2005] Baba, Y.; Shimonaka, A.; Koga, J.; Murashima, K.; Kubota, H.; Kono, T. Purification and characterization of a new endo-1,4-beta-D-glucanase from Beltraniella portoricensis (2005), Biosci. Biotechnol. Biochem., 69, 1198-1201.
[Gruno 2004] Gruno, M.; Vaeljamaee, P.; Pettersson, G.; Johansson, G. Inhibition of the Trichoderma reesei cellulases by cellobiose is strongly dependent on the nature of the substrate (2004), Biotechnol. Bioeng., 86, 503-511.
[Arai 2006] Arai, T.; Kosugi, A.; Chan, H.; Koukiekolo, R.; Yukawa, H.; Inui, M.; Doi, R.H. Properties of cellulosomal family 9 cellulases from Clostridium cellulovorans (2006), Appl. Microbiol. Biotechnol., 71, 654-660.
[Mejia-Castillo 2008] Mejia-Castillo, T.; Hidalgo-Lara, M.E.; Brieba, L.G.; Ortega-Lopez, J. Purification, characterization and modular organization of a cellulose-binding protein, CBP105, a processive beta-1,4-endoglucanase from Cellulomonas flavigena (2008), Biotechnol. Lett., 30, 681-687.
[Kang 2007a] Kang, H.J.; Uegaki, K.; Fukada, H.; Ishikawa, K. Improvement of the enzymatic activity of the hyperthermophilic cellulase from Pyrococcus horikoshii (2007), Extremophiles, 11, 251-256.
[Wu 2007] Wu, S.; Ding, S.; Zhou, R.; Li, Z. Comparative characterization of a recombinant Volvariella volvacea endoglucanase I (EG1) with its truncated catalytic core (EG1-CM), and their impact on the bio-treatment of cellulose-based fabrics (2007), J. Biotechnol., 130, 364-369.
[Yoon 2007] Yoon, J.J.; Cha, C.J.; Kim, Y.S.; Son, D.W.; Kim, Y.K. The brown-rot basidiomycete Fomitopsis palustris has the endo-glucanases capable of degrading microcrystalline cellulose (2007), J. Microbiol. Biotechnol., 17, 800-805.
[Qin 2008] Qin, Y.; Wei, X.; Liu, X.; Wang, T.; Qu, Y. Purification and characterization of recombinant endoglucanase of Trichoderma reesei expressed in Saccharomyces cerevisiae with higher glycosylation and stability (2008), Protein Expr. Purif., 58, 162-167.
[Yasutake 2006] Yasutake, Y.; Kawano, S.; Tajima, K.; Yao, M.; Satoh, Y.; Munekata, M.; Tanaka, I. Structural characterization of the Acetobacter xylinum endo-beta-1,4-glucanase CMCax required for cellulose biosynthesis (2006), Proteins, 64, 1069-1077.
[Liu 2006b] Liu, G.; Tang, X.; Tian, S.; Deng, X.; Xing, M. Improvement of the cellulolytic activity of Trichoderma reesei endoglucanase IV with an additional catalytic domain (2006), World J. Microbiol. Biotechnol., 22, 1301-1305.
[Kim 2008a] Kim, H.W.; Mino, K.; Ishikawa, K. Crystallization and preliminary X-ray analysis of endoglucanase from Pyrococcus horikoshii (2008), Acta Crystallogr. Sect. F, 64, 1169-1171.
[Zheng 2009] Zheng, B.; Yang, W.; Wang, Y.; Feng, Y.; Lou, Z. Crystallization and preliminary crystallographic analysis of thermophilic cellulase from Fervidobacterium nodosum Rt17-B1 (2009), Acta Crystallogr. Sect. F, 65, 219-222.
[Javed 2008] Javed, M.R.; Rashid, M.H.; Nadeem, H.; Riaz, M.; Perveen, R. Catalytic and Thermodynamic Characterization of Endoglucanase (CMCase) from Aspergillus oryzae cmc-1 (2008), Appl. Biochem. Biotechnol., 157, 483-497.
[Koga 2008] Koga, J.; Baba, Y.; Shimonaka, A.; Nishimura, T.; Hanamura, S.; Kono, T. Purification and characterization of a new family 45 endoglucanase, STCE1, from Staphylotrichum coccosporum and its overproduction in Humicola insolens (2008), Appl. Environ. Microbiol., 74, 4210-4217.
[Alriksson 2009] Alriksson, B.; Rose, S.H.; van Zyl, W.H.; Sjoede, A.; Nilvebrant, N.O.; Joensson, L.J. Cellulase production from spent lignocellulose hydrolysates by recombinant Aspergillus niger (2009), Appl. Environ. Microbiol., 75, 2366-2374.
[Lin 2009] Lin, L.; Meng, X.; Liu, P.; Hong, Y.; Wu, G.; Huang, X.; Li, C.; Dong, J.; Xiao, L.; Liu, Z. Improved catalytic efficiency of endo-beta-1,4-glucanase from Bacillus subtilis BME-15 by directed evolution (2009), Appl. Microbiol. Biotechnol., 82, 671-679.
[Rudsander 2008] Rudsander, U.J.; Sandstrom, C.; Piens, K.; Master, E.R.; Wilson, D.B.; Brumer Iii, H.; Kenne, L.; Teeri, T.T. Comparative NMR analysis of cellooligosaccharide hydrolysis by GH9 bacterial and plant endo-1,4-beta-glucanases (2008), Biochemistry, 47, 5235-5241.
[Hilterhaus 2008] Hilterhaus, L.; Minow, B.; Mueller, J.; Berheide, M.; Quitmann, H.; Katzer, M.; Thum, O.; Antranikian, G.; Zeng, A.P.; Liese, A. Practical application of different enzymes immobilized on sepabeads (2008), Bioprocess Biosyst. Eng., 31, 163-171.
[Wang 2009a] Wang, Y.; Yuan, H.; Wang, J.; Yu, Z. Truncation of the cellulose binding domain improved thermal stability of endo-beta-1,4-glucanase from Bacillus subtilis JA18 (2009), Biores. Technol., 100, 345-349.
[Shibuya 2008] Shibuya, H.; Kikuchi, T. Purification and characterization of recombinant endoglucanases from the pine wood nematode Bursaphelenchus xylophilus (2008), Biosci. Biotechnol. Biochem., 72, 1325-1332.
[Li 2008a] Li, Y.; Wilson, D.B. Chitin binding by Thermobifida fusca cellulase catalytic domains (2008), Biotechnol. Bioeng., 100, 644-652.
[Gray 2009] Gray, B.N.; Ahner, B.A.; Hanson, M.R. High-level bacterial cellulase accumulation in chloroplast-transformed tobacco mediated by downstream box fusions (2009), Biotechnol. Bioeng., 102, 1045-1054.
[Sakamoto 2008] Sakamoto, K.; Uji, S.; Kurokawa, T.; Toyohara, H. Immunohistochemical, in situ hybridization and biochemical studies on endogenous cellulase of Corbicula japonica (2008), Comp. Biochem. Physiol. B, 150, 216-221.
[Kim 2008b] Kim, N.; Choo, Y.M.; Lee, K.S.; Hong, S.J.; Seol, K.Y.; Je, Y.H.; Sohn, H.D.; Jin, B.R. Molecular cloning and characterization of a glycosyl hydrolase family 9 cellulase distributed throughout the digestive tract of the cricket Teleogryllus emma (2008), Comp. Biochem. Physiol. B, 150, 368-376.
[Zhang 2009] Zhang, D.; Lax, A.R.; Raina, A.K.; Bland, J.M. Differential cellulolytic activity of native-form and C-terminal tagged-form cellulase derived from coptotermes formosanus and expressed in E. coli (2009), Insect Biochem. Mol. Biol., 39, 516-522.
[Szijarto 2008] Szijarto, N.; Siika-Aho, M.; Tenkanen, M.; Alapuranen, M.; Vehmaanperae, J.; Reczey, K.; Viikari, L. Hydrolysis of amorphous and crystalline cellulose by heterologously produced cellulases of Melanocarpus albomyces (2008), J. Biotechnol., 136, 140-147.
[Allardyce 2008] Allardyce, B.J.; Linton, S.M. Purification and characterisation of endo-beta-1,4-glucanase and laminarinase enzymes from the gecarcinid land crab Gecarcoidea natalis and the aquatic crayfish Cherax destructor (2008), J. Exp. Biol., 211, 2275-2287.
[Li 2008b] Li, W.; Zhang, W.W.; Yang, M.M.; Chen, Y.L. Cloning of the thermostable cellulase gene from newly isolated Bacillus subtilis and its expression in Escherichia coli (2008), Mol. Biotechnol., 40, 195-201.
[Karczmarek 2008] Karczmarek, A.; Fudali, S.; Lichocka, M.; Sobczak, M.; Kurek, W.; Janakowski, S.; Roosien, J.; Golinowski, W.; Bakker, J.; Goverse, A.; Helder, J. Expression of two functionally distinct plant endo-beta-1,4-glucanases is essential for the compatible interaction between potato cyst nematode and its hosts (2008), Mol. Plant Microbe Interact., 21, 791-798.
[Saleem 2008] Saleem, M.; Akhtar, M.S.; Yasmin, R.; Zahid, M.; Malik, N.N.; Afzal, M.; Rajoka, M.I. Production, purification and characterization of beta-1,4-endoglucanase from a novel bacterial strain CTP-09 of a Bacillus sp (2008), Protein Pept. Lett., 15, 402-410.
[Du 2010] Du, F.; Wolger, E.; Wallace, L.; Liu, A.; Kaper, T.; Kelemen, B. Determination of product inhibition of CBH1, CBH2, and EG1 using a novel cellulase activity assay (2010), Appl. Biochem. Biotechnol., 161, 313-317.
[Rahman 2009a] Rahman, Z.; Shida, Y.; Furukawa, T.; Suzuki, Y.; Okada, H.; Ogasawara, W.; Morikawa, Y. Evaluation and characterization of Trichoderma reesei cellulase and xylanase promoters (2009), Appl. Microbiol. Biotechnol., 82, 899-908.
[Luo 2010] Luo, H.; Yang, J.; Yang, P.; Li, J.; Huang, H.; Shi, P.; Bai, Y.; Wang, Y.; Fan, Y.; Yao, B. Gene cloning and expression of a new acidic family 7 endo-beta-1,3-1,4-glucanase from the acidophilic fungus Bispora sp. MEY-1 (2010), Appl. Microbiol. Biotechnol., 85, 1015-1023.
[Deng 2010] Deng, Y.; Fong, S.S. Influence of culture aeration on the cellulase activity of Thermobifida fusca (2010), Appl. Microbiol. Biotechnol., 85, 965-974.
[Okumura 2010] Okumura, F.; Kameda, H.; Ojima, T.; Hatakeyama, S. Expression of recombinant sea urchin cellulase SnEG54 using mammalian cell lines (2010), Biochem. Biophys. Res. Commun., 395, 352-355.
[Ni 2010] Ni, J.; Takehara, M.; Watanabe, H. Identification of activity related amino acid mutations of a GH9 termite cellulase (2010), Biores. Technol., 101, 6438-6446.
[Liang 2009] Liang, Y.; Yesuf, J.; Schmitt, S.; Bender, K.; Bozzola, J. Study of cellulases from a newly isolated thermophilic and cellulolytic Brevibacillus sp. strain JXL (2009), J. Ind. Microbiol. Biotechnol., 36, 961-970.
[Shimada 2010] Shimada, K.; Maekawa, K. Changes in endogenous cellulase gene expression levels and reproductive characteristics of primary and secondary reproductives with colony development of the termite Reticulitermes speratus (Isoptera: Rhinotermitidae) (2010), J. Insect Physiol., 56, 1118-1124.
[Beckham 2010] Beckham, G.T.; Matthews, J.F.; Bomble, Y.J.; Bu, L.; Adney, W.S.; Himmel, M.E.; Nimlos, M.R.; Crowley, M.F. Identification of amino acids responsible for processivity in a family 1 carbohydrate-binding module from a fungal cellulase (2010), J. Phys. Chem. B, 114, 1447-1453.
[Yang 2010] Yang, D.; Weng, H.; Wang, M.; Xu, W.; Li, Y.; Yang, H. Cloning and expression of a novel thermostable cellulase from newly isolated Bacillus subtilis strain I15 (2010), Mol. Biol. Rep., 37, 1923-1929.
[Kim 2011a] Kim, H.W.; Ishikawa, K. Functional analysis of hyperthermophilic endocellulase from Pyrococcus horikoshii by crystallographic snapshots (2011), Biochem. J., 437, 223-230.
[Bose 2011] Bose, S.; Barnes, C.A.; Petrich, J.W. Enhanced stability and activity of cellulase in an ionic liquid and the effect of pretreatment on cellulose hydrolysis (2011), Biotechnol. Bioeng., 109, 434-443.
[Kataoka 2012] Kataoka, M.; Kim, H.W.; Ishikawa, K. Crystallization and preliminary X-ray analysis of a hyperthermophilic endoglucanase from Pyrococcus furiosus (2012), Acta Crystallogr. Sect. F, 68, 328-329.
[Yang 2012] Yang, T.C.; Legault, S.; Kayiranga, E.A.; Kumaran, J.; Ishikawa, K.; Sung, W.L. The N-terminal beta-sheet of the hyperthermophilic endoglucanase from Pyrococcus horikoshii is critical for thermostability (2012), Appl. Environ. Microbiol., 78, 3059-3067.
[Kim 2012] Kim, H.W.; Kataoka, M.; Ishikawa, K. Atomic resolution of the crystal structure of the hyperthermophilic family 12 endocellulase and stabilizing role of the DxDxDG calcium-binding motif in Pyrococcus furiosus (2012), FEBS Lett., 586, 1009-1013.
[Bauer 1999] Bauer, M.W.; Driskill, L.E.; Callen, W.; Snead, M.A.; Mathur, E.J.; Kelly, R.M. An endoglucanase, EglA, from the hyperthermophilic archaeon Pyrococcus furiosus hydrolyzes beta-1,4 bonds in mixed-linkage (1-->3),(1-->4)-beta-D-glucans and cellulose (1999), J. Bacteriol., 181, 284-290.
[Nakahira 2013] Nakahira, Y.; Ishikawa, K.; Tanaka, K.; Tozawa, Y.; Shiina, T. Overproduction of hyperthermostable beta-1,4-endoglucanase from the archaeon Pyrococcus horikoshii by tobacco chloroplast engineering (2013), Biosci. Biotechnol. Biochem., 77, 2140-2143.
[Kim 2010a] Kim, H.W.; Ishikawa, K. Complete saccharification of cellulose at high temperature using endocellulase and beta-glucosidase from Pyrococcus sp. (2010), J. Microbiol. Biotechnol., 20, 889-892.
[Bragatto 2012] Bragatto, J.; Segato, F.; Cota, J.; Mello, D.B.; Oliveira, M.M.; Buckeridge, M.S.; Squina, F.M.; Driemeier, C. Insights on how the activity of an endoglucanase is affected by physical properties of insoluble celluloses (2012), J. Phys. Chem. B, 116, 6128-6136.
[Kataoka 2014a] Kataoka, M.; Ishikawa, K. A new crystal form of a hyperthermophilic endocellulase (2014), Acta Crystallogr. Sect. F, 70, 878-883.
[Wang 2014] Wang, K.; Luo, H.; Bai, Y.; Shi, P.; Huang, H.; Xue, X.; Yao, B. A thermophilic endo-1,4-beta-glucanase from Talaromyces emersonii CBS394.64 with broad substrate specificity and great application potentials (2014), Appl. Microbiol. Biotechnol., 98, 7051-7060.
[Kataoka 2014b] Kataoka, M.; Ishikawa, K. Complete saccharification of beta-glucan using hyperthermophilic endocellulase and beta-glucosidase from Pyrococcus furiosus. (2014), Biosci. Biotechnol. Biochem., 78, 1537-1541.
[McCleary 2014] McCleary, B.V.; Mangan, D.; Daly, R.; Fort, S.; Ivory, R.; McCormack, N. Novel substrates for the measurement of endo-1,4-beta-glucanase (endo-cellulase) (2014), Carbohydr. Res., 385, 9-17.
[Xia 2013] Xia, D.; Wei, Y.; Zhang, G.; Zhao, Q.; Zhang, Y.; Xiang, Z.; Lu, C. cDNA cloning, expression, and enzymatic activity of a novel endogenous cellulase from the beetle Batocera horsfieldi (2013), Gene, 514, 62-68.
[Kishishita 2015] Kishishita, S.; Fujii, T.; Ishikawa, K. Heterologous expression of hyperthermophilic cellulases of archaea Pyrococcus sp. by fungus Talaromyces cellulolyticus (2015), J. Ind. Microbiol. Biotechnol., 42, 137-141.
[Chahed 2014] Chahed, H.; Ezzine, A.; Mlouka, A.B.; Hardouin, J.; Jouenne, T.; Marzouki, M.N. Biochemical characterization, molecular cloning, and structural modeling of an interesting beta-1,4-glucanase from Sclerotinia sclerotiorum (2014), Mol. Biotechnol., 56, 340-350.
[Rawat 2015] Rawat, R.; Kumar, S.; Chadha, B.S.; Kumar, D.; Oberoi, H.S. An acidothermophilic functionally active novel GH12 family endoglucanase from Aspergillus niger HO: purification, characterization and molecular interaction studies (2015), Antonie Van Leeuwenhoek, 107, 103-117.
[Jain 2015a] Jain, K.K.; Bhanja Dey, T.; Kumar, S.; Kuhad, R.C. Production of thermostable hydrolases (cellulases and xylanase) from Thermoascus aurantiacus RCKK: a potential fungus (2015), Bioprocess Biosyst. Eng., 38, 787-796.
[Kim 2016b] Kim, S.J.; Joo, J.E.; Jeon, S.D.; Hyeon, J.E.; Kim, S.W.; Um, Y.S.; Han, S.O. Enhanced thermostability of mesophilic endoglucanase Z with a high catalytic activity at active temperatures (2016), Int. J. Biol. Macromol., 86, 269-276.
[Huy 2016a] Huy, N.D.1; Nguyen, C.L.; Park, H.S.; Loc, N.H.; Choi, M.S.; Kim, D.H.; Seo, J.W.; Park, S.M. Characterization of a novel manganese dependent endoglucanase belongs in GH family 5 from Phanerochaete chrysosporium (2016), J. Biosci. Bioeng., 121, 154-159.
[Chang 2016] Chang, C.J.; Lee, C.C.; Chan, Y.T.; Trudeau, D.L.; Wu, M.H.; Tsai, C.H.; Yu, S.M.; Ho, T.H.; Wang, A.H.; Hsiao, C.D.; Arnold, F.H.; Chao, Y.C. Exploring the mechanism responsible for cellulase thermostability by structure-guided recombination (2016), PLoS ONE, 11, e0147485.
[Bayram Akcapinar 2015] Bayram Akcapinar, G.; Venturini, A.; Martelli, P.L.; Casadio, R.; Sezerman, U.O. Modulating the thermostability of endoglucanase I from Trichoderma reesei using computational approaches (2015), Protein Eng. Des. Sel., 28, 127-135.
[Moloney 1985] Moloney, A. P.; McCrae, S. I.; Wood, T. M.; Coughlan, M. P. Isolation and characterization of 1,4-beta-D-glucan glucanohydrolases of Talaromyces emersonii (1985), Biochem. J., 225, 365-374.
[Zhao 2012] Zhao, J.; Shi, P.; Li, Z.; Yang, P.; Luo, H., Bai, Y., Wang, Y.; Yao, B. Two neutral thermostable cellulases from Phialophora sp. G5 act synergistically in the hydrolysis of filter paper (2012), Bioresour. Technol., 121, 404-410.
[Merzlov 2015] Merzlov, D.A.; Zorov, I.N.; Dotsenko, G.S.; Denisenko, Y.A.; Rozhkova, A.M.; Satrutdinov, A.D.; Rubtsova, E.A.; Kondratieva, E.G.; Sinitsyn, A.P. Properties of enzyme preparations and homogeneous enzymes - endoglucanases EG2 Penicillium verruculosum and LAM Myceliophthora thermophila (2015), Biochemistry (Moscow), 80, 473-482 .
[Szijarto 2011] Szijarto, N.; Horan, E.; Zhang, J.; Puranen, T.; Siika-Aho, M.; Viikari, L. Thermostable endoglucanases in the liquefaction of hydrothermally pretreated wheat straw (2011), Biotechnol. Biofuels, 4, 002 .
[Chong 2014b] Chong, B.; Harrison, M.; OHara, I. Stability of endoglucanases from mesophilic fungus and thermophilic bacterium in acidified polyols (2014), Enzyme Microb. Technol., 61-62, 55-60 .
[Huy 2016b] Huy, N.D.; Nguyen, C.L.; Park, H.S.; Loc, N.H.; Choi, M.S.; Kim, D.H.; Seo, J.W.; Park, S.M. Characterization of a novel manganese dependent endoglucanase belongs in GH family 5 from Phanerochaete chrysosporium (2016), J. Biosci. Bioeng., 121, 154-159 .
[Mangan 2016] Mangan, D.; Cornaggia, C.; McKie, V.; Kargelis, T.; McCleary, B.V. A novel automatable enzyme-coupled colorimetric assay for endo-1,4-beta-glucanase (cellulase) (2016), Anal. Bioanal. Chem., 408, 4159-4168 .
[Huang 2017] Huang, X.M.; Li, Q.Q.; Chen, X.L.; Fan, J.X.; Xu, X.H.; Sun, X.D.; Li, D.Y.; Zhao, H.X. Expression and characteristics of an endoglucanase from Trichoderma atroviride (TaEGII) in Saccharomyces cerevisiae (2017), Appl. Biochem. Biotechnol., 182, 1158-1170 .
[Rosseto 2016] Rosseto, F.R.; Manzine, L.R.; de Oliveira Neto, M.; Polikarpov, I. Biophysical and biochemical studies of a major endoglucanase secreted by Xanthomonas campestris pv. campestris (2016), Enzyme Microb. Technol., 91, 1-7 .
[Xiong 2017] Xiong, W.; Yang, J.K.; Chen, F.Y.; Han, Z.G. The catalytic domain of Penicillium crustosum endoglucanase EGL1 has cellulose-binding capacity and cellulolytic activity (2017), Enzyme Microb. Technol., 97, 71-81 .
[Phadtare 2017] Phadtare, P.; Joshi, S.; Satyanarayana, T. Recombinant thermo-alkali-stable endoglucanase of Myceliopthora thermophila BJA (rMt-egl) Biochemical characteristics and applicability in enzymatic saccharification of agro-residues (2017), Int. J. Biol. Macromol., 104, 107-116 .
[Chahed 2018] Chahed, H.; Boumaiza, M.; Ezzine, A.; Marzouki, M.N. Heterologous expression and biochemical characterization of a novel thermostable Sclerotinia sclerotiorum GH45 endoglucanase in Pichia pastoris (2018), Int. J. Biol. Macromol., 106, 629-635 .
[You 2016] You, S.; He, Y.; Zhu, B.; Wang, B.; Li, D.; Peng, R.; Yao, Q. Expression, purification, biochemical characterization and structural modeling of an endo-beta-1,4-glucanase from Stachybotrys chartarum in Pichia pastoris (2016), J. Pure Appl. Microbiol., 10, 1-10 .
[Bai 2016] Bai, X.; Yuan, X.; Wen, A.; Li, J.; Bai, Y.; Shao, T. Cloning, expression and characterization of a cold-adapted endo-1, 4-beta-glucanase from Citrobacter farmeri A1, a symbiotic bacterium of Reticulitermes labralis (2016), PeerJ, 2016, e2679 .
[Ji 2017] Ji, R.; Ye, W.; Chen, H.; Zeng, J.; Li, H.; Yu, H.; Li, J.; Lou, Y. A salivary endo-beta-1,4-glucanase acts as an effector that enables the brown planthopper to feed on rice (2017), Plant Physiol., 173, 1920-1932 .
[Dotsenko 2016] Dotsenko, A.; Gusakov, A.; Rozhkova, A.; Sinitsyna, O.; Nemashkalov, V.; Sinitsyn, A. Effect of N-linked glycosylation on the activity and other properties of recombinant endoglucanase IIa (Cel5A) from Penicillium verruculosum (2016), Protein Eng. Des. Sel., 29, 495-501 .
[Su 2017] Su, X.; Geng, X.; Fu, M.; Wu, Y.; Yin, L.; Zhao, F.; Chen, W. High-level expression and purification of a molluskan endoglucanase from Ampullaria crossean in Pichia pastoris (2017), Protein Expr. Purif., 139, 8-13 .
[Godoy 2018] Godoy, A.S.; Pereira, C.S.; Ramia, M.P.; Silveira, R.L.; Camilo, C.M.; Kadowaki, M.A.; Lange, L.; Busk, P.K.; Nascimento, A.S.; Skaf, M.S.; Polikarpov, I. Structure, computational and biochemical analysis of PcCel45A endoglucanase from Phanerochaete chrysosporium and catalytic mechanisms of GH45 subfamily C members (2018), Sci. Rep., 8, 3678 .
[Ul Haq 2015] Ul Haq, I.; Muneer, B.; Hussain, Z.; Khan, M.; Afzal, S.; Majeed, S.; Akram, F.; Akmal, S. Thermodynamic and saccharification analysis of cloned GH12 endo-1,4-beta-glucanase from Thermotoga petrophila in a mesophilic host (2015), Protein Pept. Lett., 22, 785-794 .
[Urresti 2018] Urresti, S.; Cartmell, A.; Liu, F.; Walton, P.H.; Davies, G.J. Structural studies of the unusual metal-ion site of the GH124 endoglucanase from Ruminiclostridium thermocellum (2018), Acta Crystallogr. Sect. F, 74, 496-505 .
[Cecchini 2018] Cecchini, D.A.; Pepe, O.; Pennacchio, A.; Fagnano, M.; Faraco, V. Directed evolution of the bacterial endo-beta-1,4-glucanase from Streptomyces sp. G12 towards improved catalysts for lignocellulose conversion (2018), AMB Express, 8, 74 .
[Zheng 2018] Zheng, F.; Vermaas, J.; Zheng, J.; Wang, Y.; Tu, T.; Wang, X.; Xie, X.; Yao, B.; Beckham, G.; Luo, H. Activity and thermostability of GH5 endoglucanase chimeras from mesophilic and thermophilic parents (2018), Appl. Environ. Microbiol., 85, e02079-18 .
[Cha 2018] Cha, J.H.; Yoon, J.J.; Cha, C.J. Functional characterization of a thermostable endoglucanase belonging to glycoside hydrolase family 45 from Fomitopsis palustris (2018), Appl. Microbiol. Biotechnol., 102, 6515-6523 .
[Suleiman 2019] Suleiman, M.; Schroeder, C.; Klippel, B.; Schaefers, C.; Krueger, A.; Antranikian, G. Extremely thermoactive archaeal endoglucanase from a shallow marine hydrothermal vent from Vulcano Island (2019), Appl. Microbiol. Biotechnol., 103, 1267-1274 .
[de Araujo 2019] de Araujo, E.A.; de Oliveira Neto, M.; Polikarpov, I. Biochemical characterization and low-resolution SAXS structure of two-domain endoglucanase BlCel9 from Bacillus licheniformis (2019), Appl. Microbiol. Biotechnol., 103, 1275-1287 .
[Saxena 2018] Saxena, H.; Hsu, B.; de Asis, M.; Zierke, M.; Sim, L.; Withers, S.G.; Wakarchuk, W. Characterization of a thermostable endoglucanase from Cellulomonas fimi ATCC484 (2018), Biochem. Cell Biol., 96, 68-76 .
[Prajapati 2018] Prajapati, B.P.; Kumar Suryawanshi, R.; Agrawal, S.; Ghosh, M.; Kango, N. Characterization of cellulase from Aspergillus tubingensis NKBP-55 for generation of fermentable sugars from agricultural residues (2018), Biores. Technol., 250, 733-740 .
[Zanchetta 2018] Zanchetta, A.; Dos Santos, A.C.F.; Ximenes, E.; da Costa Carreira Nunes, C.; Boscolo, M.; Gomes, E.; Ladisch, M.R. Temperature dependent cellulase adsorption on lignin from sugarcane bagasse (2018), Biores. Technol., 252, 143-149 .
[Silva 2018] Silva, T.P.; de Albuquerque, F.S.; Dos Santos, C.W.V.; Franco, M.; Caetano, L.C.; Pereira, H.J.V. Production, purification, characterization and application of a new halotolerant and thermostable endoglucanase of Botrytis ricini URM 5627 (2018), Biores. Technol., 270, 263-269 .
[Daas 2018] Daas, M.J.A.; Nijsse, B.; van de Weijer, A.H.P.; Groenendaal, B.W.A.J.; Janssen, F.; van der Oost, J.; van Kranenburg, R. Engineering Geobacillus thermodenitrificans to introduce cellulolytic activity; expression of native and heterologous cellulase genes (2018), BMC Biotechnol., 18, 42 .
[Jeng 2019] Jeng, W.Y.; Liu, C.I.; Lu, T.J.; Lin, H.J.; Wang, N.C.; Wang, A.H. Crystal structures of the C-terminally truncated endoglucanase Cel9Q from Clostridium thermocellum complexed with cellodextrins and Tris (2019), ChemBioChem, 20, 295-307 .
[Berto 2019] Berto, G.L.; Velasco, J.; Tasso Cabos Ribeiro, C.; Zanphorlin, L.M.; Noronha Domingues, M.; Tyago Murakami, M.; Polikarpov, I.; de Oliveira, L.C.; Ferraz, A.; Segato, F. Functional characterization and comparative analysis of two heterologous endoglucanases from diverging subfamilies of glycosyl hydrolase family 45 (2019), Enzyme Microb. Technol., 120, 23-35 .
[Khalili Ghadikolaei 2018] Khalili Ghadikolaei, K.; Gharechahi, J.; Haghbeen, K.; Akbari Noghabi, K.; Hosseini Salekdeh, G.; Shahbani Zahiri, H. A cold-adapted endoglucanase from camel rumen with high catalytic activity at moderate and low temperatures an anomaly of truly cold-adapted evolution in a mesophilic environment (2018), Extremophiles, 22, 315-326 .
[Li 2018a] Li, Z.; Pei, X.; Zhang, Z.; Wei, Y.; Song, Y.; Chen, L.; Liu, S.; Zhang, S.H. The unique GH5 cellulase member in the extreme halotolerant fungus Aspergillus glaucus CCHA is an endoglucanase with multiple tolerance to salt, alkali and heat prospects for straw degradation applications (2018), Extremophiles, 22, 675-685 .
[Basit 2018] Basit, A.; Liu, J.; Miao, T.; Zheng, F.; Rahim, K.; Lou, H.; Jiang, W. Characterization of two endo-beta-1, 4-xylanases from Myceliophthora thermophila and their saccharification efficiencies, synergistic with commercial cellulase (2018), Front. Microbiol., 9, 233 .
[Zhao 2018] Zhao, J.; Guo, C.; Zhang, L.; Tian, C. Biochemical and functional characterization of a novel thermoacidophilic, heat and halo-ionic liquids tolerant endo-beta-1,4-glucanase from saline-alkaline lake soil microbial metagenomic DNA (2018), Int. J. Biol. Macromol., 118, 1035-1044 .
[Bashirova 2019] Bashirova, A.; Pramanik, S.; Volkov, P.; Rozhkova, A.; Nemashkalov, V.; Zorov, I.; Gusakov, A.; Sinitsyn, A.; Schwaneberg, U.; Davari, M.D. Disulfide bond engineering of an endoglucanase from Penicillium verruculosum to improve its thermostability (2019), Int. J. Mol. Sci., 20, E1602 .
[Kim 2018] Kim, E.S.; Kim, B.S.; Kim, K.Y.; Woo, H.M.; Lee, S.M.; Um, Y. Aerobic and anaerobic cellulose utilization by Paenibacillus sp. CAA11 and enhancement of its cellulolytic ability by expressing a heterologous endoglucanase (2018), J. Biotechnol., 268, 21-27 .
[Dos Santos 2018] Dos Santos, Y.Q.; de Veras, B.O.; de Franca, A.F.J.; Gorlach-Lira, K.; Velasques, J.; Migliolo, L.; Dos Santos, E.A. A new salt-tolerant thermostable cellulase from a marine Bacillus sp. strain (2018), J. Microbiol. Biotechnol., 28, 1078-1085 .
[Boyce 2018] Boyce, A.; Walsh, G. Expression and characterisation of a thermophilic endo-1,4-beta-glucanase from Sulfolobus shibatae of potential industrial application (2018), Mol. Biol. Rep., 45, 2201-2211 .
[Li 2018b] Li, W.; Ji, P.; Zhou, Q.; Hua, C.; Han, C. Insights into the synergistic biodegradation of waste papers using a combination of thermostable endoglucanase and cellobiohydrolase from Chaetomium thermophilum (2018), Mol. Biotechnol., 60, 49-54 .
[Mohammad 2019] Mohammad, S.F.; Feng, Y.; Yang, G. Optimization of cell culture and cell disruption processes to enhance the production of thermophilic cellulase FnCel5A in E.coli using response surface methodology (2019), PLoS ONE, 14, e0210595 .
[Pothula 2019] Pothula, R.; Shirley, D.; Perera, O.P.; Klingeman, W.E.; Oppert, C.; Abdelgaffar, H.M.Y.; Johnson, B.R.; Jurat-Fuentes, J.L. The digestive system in Zygentoma as an insect model for high cellulase activity (2019), PLoS ONE, 14, e0212505 .
[Li 2018c] Li, L.; Huang, C.; Zhao, F.; Deng, T.; Lin, Y.; Zheng, S.; Liang, S.; Han, S. Improved production and characterization of Volvariella volvacea endoglucanase 1 expressed in Pichia pastoris (2018), Protein Expr. Purif., 152, 107-113 .
[Schroeder 2018] Schroeder, C.; Burkhardt, C.; Busch, P.; Schirrmacher, G.; Claren, J.; Antranikian, G. Characterization of a theme C glycoside hydrolase family 9 endo-beta-glucanase from a biogas reactor metagenome (2018), Protein J., 37, 454-460 .